(L-tryrosyl)adenylate (cpd46343) in ModelSEED biochemistry

formula C19H23N6O9P, charge 0, mass 510.399; SMILES Nc1ncnc2c1ncn2[C@@H]1O[C@H](COP(=O)([O-])OC(=O)[C@@H]([NH3+])Cc2ccc(O)cc2)[C@@H](O)[C@H]1O; InChIKey NFCVQVDMLQEZAK-URQYDQELSA-N

Synonyms: L-tryrosyl-AMP; L-tryrosyl-adenylate

MetaCyc CPD-25513

Formed in:
- ATP + H+ + L-Tyrosine <=> PPi + (L-tryrosyl)adenylate (rxn57523)
Consumed in:
- (L-tryrosyl)adenylate + a holo-[L-tyrosyl-carrier protein] <=> AMP + H+ + an L-tyrosyl-[L-tyrosyl-carrier protein] (rxn57802)